EC 4.1.99.23: 5-hydroxybenzimidazole synthase

Other names: HBI synthase
Class: Lyases (EC 4.-.-.-) > Carbon-carbon lyases (EC 4.1.-.-) > Other carbon-carbon lyases (EC 4.1.99.-)
Reaction catalysed:
- 5-amino-1-(5-phospho-beta-D-ribosyl)imidazole + AH2 + S-adenosyl-L-methionine = 5-hydroxybenzimidazole + 5'-deoxyadenosine + formate + L-methionine + A + NH4(+) + phosphate + 2 H(+)
Rhea reactions: 5-amino-1-(5-phospho-beta-D-ribosyl)imidazole + AH2 + S-adenosyl-L-methionine = 5-hydroxybenzimidazole + 5'-deoxyadenosine + formate + L-methionine + A + NH4(+) + phosphate + 2 H(+) (RHEA:53504)
Comments:
- The enzyme, purified from bacteria, is part of the anaerobic pathway for cobalamin biosynthesis.
- It binds a [4Fe-4S] cluster that is coordinated by 3 cysteines and an exchangeable S-adenosyl-L-methionine molecule.
- The first stage of catalysis is reduction of the S-adenosyl-L-methionine to produce L-methionine and a 5'-deoxyadenosin-5'-yl radical that is crucial for the conversion of the substrate.
Cofactors recorded on its proteins: [4Fe-4S] cluster (8)
Pathways recorded on its proteins:
- Cofactor biosynthesis; adenosylcobalamin biosynthesis (3)

Swiss-Prot proteins (8 in 6 organisms):
- Desulforapulum autotrophicum (strain ATCC 43914 / DSM 3382 / VKM B-1955 / HRM2) (Desulfobacterium autotrophicum): bzaF (C0QJ00)
- Desulfuromonas acetoxidans (strain DSM 684 / 11070): bzaF (Q1JZW3)
- Eubacterium limosum: bzaA (A0A0K1TPY7), bzaB (A0A0K1TQ05)
- Geobacter metallireducens (strain ATCC 53774 / DSM 7210 / GS-15): bzaF (Q39YG0)
- Geobacter sulfurreducens (strain ATCC 51573 / DSM 12127 / PCA): bzaF (P61425)
- Moorella thermoacetica (strain ATCC 39073 / JCM 9320): bzaA (Q2RHR4), bzaB (Q2RHR5)
